Subunit: PYGL
Organism: Homo sapiens

Complexes listed under this subunit:
- HT_DM_Cluster402: PYGL, PYGB, PYGM, MMS19 [Compleat; PMID 22036573]
- PYGL x2 [PDB; PDB:1exv, PDB:2zb2, PDB:1l5s, PDB:3cej, PDB:1l5q, PDB:1fc0, PDB:3dds, PDB:1l7x]